Ankrah2021 - Genome scale metabolic model of Drosophila gut microbe Lactobacillus brevis (BioModels MODEL2002040005): Ubiquinone and other terpenoid-quinone biosynthesis
Organism: Levilactobacillus brevis
4 reactions and 4 genes.

reaction | equation | compartment | EC | gene rule | PMID
SUCBZL: O-succinylbenzoate-CoA ligase | ATP + Coenzyme A + O-Succinylbenzoate -> AMP + Diphosphate + O-Succinylbenzoyl-CoA | cytoplasm | 6.2.1.26 | LbDm2_1240 | -
NPHS: Naphthoate synthase | O-Succinylbenzoyl-CoA -> Coenzyme A + 1,4-Dihydroxy-2-naphthoate | cytoplasm | 4.1.3.36 | LbDm2_1239 | -
DHNAOT4: 1,4-dihydroxy-2-naphthoate octaprenyltransferase | 1,4-Dihydroxy-2-naphthoate + H+ + all-trans-Octaprenyl diphosphate -> 2-Demethylmenaquinol 8 + CO2 + Diphosphate | cytoplasm | 2.5.1.74 | LbDm2_1882 | -
AMMQLT8: S-adenosylmethione:2-demthylmenaquinole methyltransferase (menaquinone 8) | 2-Demethylmenaquinol 8 + S-Adenosyl-L-methionine -> S-Adenosyl-L-homocysteine + H+ + Menaquinol 8 | cytoplasm | 2.1.1.163, 1.6.5.2 | LbDm2_1477 | -

Genes: LbDm2_1477, LbDm2_1882, LbDm2_1239, LbDm2_1240